Type: protein
Organism: Homo sapiens

Curated causal relations that act on it:
- CyclinE/CDK2 (complex: CCNE2, CDK2) up-regulates the activity of [this protein] by phosphorylation at Thr261 (SQSLTPVtPQKSSMA).
  Evidence (PMID 10783242; Homo sapiens): Here we show that E2F-5 is phosphorylated by the cyclin E-Cdk2 complex, which functions in the late G1 phase, but not by the early-G1-phase-acting cyclin D-CDK complex. A phosphorylation site in the trans-activation domain of E2F-5 stimulates transcription and cell-cycle progression by the recruitment of the p300/CBP family of co-activators, whose binding to E2F-5 is stabilized upon phosphorylation by cyclin E-Cdk2.

Regulated entity: E2F5
Identifier: Q15329
Protein name: Transcription factor E2F5